F- (cpd00552) in ModelSEED biochemistry

formula F, charge -1, mass 19.0; SMILES [F-]; InChIKey KRHYYFGTRYWZRS-UHFFFAOYSA-M

Synonyms: F(-); FLUORIDE ION; Fluoride; Fluoride ion; Fluorine anion; Hydrofluoric acid; Hydrogen fluoride; fluoride

KEGG C00742, C16487; MetaCyc F-; ChEBI 17051

Formed in:
- H2O + Isoflurophate => 2 H+ + F- + Diisopropyl phosphate (rxn01118, EC 3.1.8.2)
- 1-Fluorocyclohexadiene-cis,cis-1,2-diol <=> H+ + Catechol + F- (rxn07895)
- H2O + 5-Fluoromuconolactone <=> 2 H+ + F- + Maleylacetate (rxn07908, EC 3.1.1.45)
- H2O + 4-Fluoromuconolactone <=> 2 H+ + F- + Maleylacetate (rxn07909, EC 3.1.1.45)
- NADH + O2 + H+ + 2-Fluorobenzoate <=> NAD + CO2 + Catechol + F- (rxn20916, EC 1.14.12.13)
- F- [inside] <=> F- [outside] (rxn29228)
Consumed in:
- H+ + Glycolate + F- <=> H2O + HFA (rxn02050, EC 3.8.1.3)
- H+ + F- + 4-Hydroxybenzoyl-CoA => H2O + 4-Fluorobenzoyl-CoA (rxn07906, EC 3.8.1.7)
- S-Adenosyl-L-methionine + F- <=> L-Methionine + 5'-Deoxy-5'-fluoroadenosine (rxn16481, EC 2.5.1.63)
- H+ + F- + 4-Carboxymethylenebut-2-en-4-olide <=> 5-Fluoromuconolactone (rxn20872, EC 5.5.1.-)